A biosynthetic gene cluster
Organism: uncultured bacterium CSLC2 (NCBI taxon 1091571)
Biosynthetic class: other
Locus: JF429413.1
Annotation: completeness unknown, quality questionable, entry retired (Duplicate of BGC0001591).

Genes, in cluster order
- AEQ20519.1: glutamate racemase protein
- AEQ20520.1: hypothetical protein
- AEQ20521.1: translation initiation factor IF-2 protein. predicted role: biosynthetic, additional
- AEQ20522.1: cysteine desulfurase DndA. predicted role: biosynthetic, additional; domain order Aminotran_5
- AEQ20523.1: hypothetical protein
- AEQ20524.1: ATP-dependent chaperone ClpB. predicted role: other
- AEQ20525.1: 50S ribosomal protein L33
- AAM97294.2: SGNH hydrolase subfamily protein
- AAM97295.1: SGNH hydrolase subfamily protein
- AAM97296.1: RND family efflux transporter MFP subunit. predicted role: transport
- AAM97297.1: lipoprotein releasing system ATP-binding protein LolD. predicted role: transport
- AAM97298.1: ABC-type transport system permease component LolE
- AAM97299.2: fatty acid desaturase
- AAM97300.1: FAD/FMN-containing dehydrogenase. predicted role: other
- AAM97301.2: adenine nucleotide alpha hydrolase superfamily protein
- AEQ20526.1: RNP-1 like RNA-binding domain protein
- AAM97302.2: ThiF/MoeB/HesA family E1-like protein. predicted role: biosynthetic, additional; domains ThiF
- AAM97303.1: 1-acyl-sn-glycerol-3-phosphate acyltransferase
- AAM97304.2: 4'-phosphopantetheinyl transferase. predicted role: biosynthetic, additional; domain order ACPS
- AAM97305.1: acyl carrier protein. predicted role: biosynthetic, additional; domain order PP-binding
- AAM97306.1: long-chain N-acyl amino acid synthase. predicted role: biosynthetic; domains NasY
- AEQ20527.1: DedA membrane associated protein
- AEQ20528.1: hypothetical protein
- AEQ20529.1: hypothetical protein
- AEQ20530.1: hypothetical protein
- AEQ20531.1: tRNA delta(2)-isopentenylpyrophosphate transferase
- AEQ20532.1: peroxiredoxin. predicted role: biosynthetic, additional
- AEQ20533.1: ParB-like partition protein
- AEQ20534.1: (p)ppGpp synthetase
- AEQ20535.1: DNA topoisomerase I

References: PMID 15528554, PMID 21840974

This cluster makes N-tetradecanoyl tyrosine (MIBiG BGC0001688).

Compounds
- N-tetradecanoyl tyrosine: C21H35NO4, 365.2566 Da; SMILES CCCCCCCCCCCC(=O)N[C@@H](Cc1ccc(O)cc1)C(O)O

See also: BGC0001591